Reaction: Gibberellin A9 <-> Gibberellin A20 (SABIO-RK)
Pathways: Biosynthesis of secondary metabolites; Diterpenoid biosynthesis; Metabolic pathways
KEGG Reaction: R06332